Organism: Flavobacterium johnsoniae (strain ATCC 17061 / DSM 2064 / JCM 8514 / BCRC 14874 / CCUG 350202 / NBRC 14942 / NCIMB 11054 / UW101) (Cytophaga johnsonae)

Sub-pathway: (S)-dihydroorotate from bicarbonate
Step 2 of 3: Aspartate carbamoyltransferase catalytic subunit, gene pyrB (Fjoh_4545), UniProt A5FB79, EC 2.1.3.2
  carbamoyl phosphate + L-aspartate = N-carbamoyl-L-aspartate + phosphate + H(+) [RHEA:20013]
  Function: Catalyzes the condensation of carbamoyl phosphate and aspartate to form carbamoyl aspartate and inorganic phosphate, the committed step in the de novo pyrimidine nucleotide biosynthesis pathway.
  Evidence for the pathway: by sequence model

Sub-pathway: orotate from (S)-dihydroorotate (quinone route)
Step 1 of 1: Dihydroorotate dehydrogenase (quinone), gene pyrD (Fjoh_2210), UniProt A5FHT2, EC 1.3.5.2
  (S)-dihydroorotate + a quinone = orotate + a quinol [RHEA:30187]
  Cofactors: FMN
  Location: Cell membrane; Peripheral membrane protein
  Evidence for the pathway: by sequence model

Sub-pathway: UMP from orotate
Step 2 of 2: Orotidine 5'-phosphate decarboxylase, gene pyrF (Fjoh_2322), UniProt A5FHG4, EC 4.1.1.23
  orotidine 5'-phosphate + H(+) = UMP + CO2 [RHEA:11596]
  Evidence for the pathway: by sequence model

Pathway: UMP biosynthesis via de novo pathway (pyrimidine metabolism) in Flavobacterium johnsoniae (strain ATCC 17061 / DSM 2064 / JCM 8514 / BCRC 14874 / CCUG 350202 / NBRC 14942 / NCIMB 11054 / UW101) (Cytophaga johnsonae).
